Organism: Mycolicibacterium smegmatis
Source: iPTMnet
Note: the organism is that of the substrates

Substrates (phosphorylation sites) (1):
- garA (glycogen accumulation regulator GarA): T20 (UniProt); PMID 19019160

Enzyme: PknG
